Gluconeogenesis in Staphylococcus epidermidis (strain ATCC 35984 / DSM 28319 / BCRC 17069 / CCUG 31568 / BM 3577 / RP62A)

Class: Carbohydrate biosynthesis

Member: Fructose-1,6-bisphosphatase class 3, gene fbp (SERP2076), UniProt Q5HLB1, EC 3.1.3.11
  beta-D-fructose 1,6-bisphosphate + H2O = beta-D-fructose 6-phosphate + phosphate [RHEA:11064]
  Cofactors: Mn(2+)
  Evidence for the pathway: by sequence model
Member: Phosphoenolpyruvate carboxykinase (ATP), gene pckA (SERP1353), UniProt Q5HNB7, EC 4.1.1.49
  oxaloacetate + ATP = phosphoenolpyruvate + ADP + CO2 [RHEA:18617]
  Cofactors: Mn(2+)
  Location: Cytoplasm
  Evidence for the pathway: by sequence model
Member: Glucose-6-phosphate isomerase, gene pgi (SERP0550), UniProt Q5HQJ9, EC 5.3.1.9
  alpha-D-glucose 6-phosphate = beta-D-fructose 6-phosphate [RHEA:11816]
  Location: Cytoplasm
  Evidence for the pathway: by sequence model
Member: Triosephosphate isomerase, gene tpiA (SERP0444), UniProt Q5HQV2, EC 5.3.1.1
  D-glyceraldehyde 3-phosphate = dihydroxyacetone phosphate [RHEA:18585]
  Location: Cytoplasm
  Function: Involved in the gluconeogenesis. Catalyzes stereospecifically the conversion of dihydroxyacetone phosphate (DHAP) to D-glyceraldehyde-3-phosphate (G3P).
  Evidence for the pathway: by sequence model
